CPD-7263 (cpd24762) in ModelSEED biochemistry

formula C31H51N3O22R3, charge 1; SMILES *[NH2+][C@H](C(*)=O)C(*)O[C@@H]1O[C@H](CO)[C@H](O[C@@H]2O[C@@H](CO)[C@H](O[C@H]3O[C@@H](CO[C@H]4O[C@H](CO)[C@@H](O)[C@H](O)[C@@H]4O)[C@H](O)[C@H](O)[C@@H]3O)[C@H](O)[C@H]2NC(C)=O)[C@@H](O)[C@H]1NC(C)=O

Synonyms: a alpha-D-mannosyl-(1->6)-beta-D-mannosyl-(1->4)-N-acetyl-beta-D-glucosaminyl-(1->4)-N-acetyl-beta-D-glucosaminyl-[protein]

MetaCyc CPD-7263

Consumed in:
- H2O + CPD-7263 <=> Mannobiose + CPD-7265 (rxn17931, EC 3.2.1.152)
- H2O + CPD-7263 <=> alpha1,6-D mannobiose + CPD-7265 (rxn41516, EC 3.2.1.152)